MNXR192543: prunasin beta-glucosidase

Reaction: mandelonitrile (MNXM1106178) + beta-D-glucose (MNXM1364060) = (R)-prunasin (MNXM731718) + H2O (WATER)
Mass and charge balanced.
Compounds:
- mandelonitrile (MNXM1106178; chebi:16910), C8H7NO, charge 0, SMILES N#CC(O)C1=CC=CC=C1
- beta-D-glucose (MNXM1364060; chebi:15903), C6H12O6, charge 0, SMILES OC[C@H]1O[C@@H](O)[C@H](O)[C@@H](O)[C@@H]1O
- (R)-prunasin (MNXM731718; chebi:17396), C14H17NO6, charge 0, SMILES N#C[C@H](O[C@@H]1O[C@H](CO)[C@@H](O)[C@H](O)[C@H]1O)C1=CC=CC=C1
- H2O (WATER; mnx:WATER), H2O, charge 0, SMILES [H]O[H]
EC numbers: 3.2.1.118 (prunasin beta-glucosidase)

The same reaction in each source database:
- ModelSEED rxn20628 (prunasin beta-glucosidase; PRUNASIN-BETA-GLUCOSIDASE-RXN.c; prunasin beta-D-glucohydrolase; prunasin hydrolase): H2O + (R)-Prunasin = beta-D-Glucose + MANDELONITRILE
